Long-chain-fatty-acid--CoA ligase 1 (ACSL1, UniProt P33121)

Organism: Homo sapiens
Cofactors: Magnesium
EC: 6.2.1.3

Function
Activation of long-chain fatty acids for both synthesis of cellular lipids, and degradation via beta-oxidation. Preferentially uses palmitoleate, oleate and linoleate.

Reactions catalysed
Palmitic acid + Adenosine triphosphate + Coenzyme A => Palmityl-CoA + Adenosine monophosphate + Pyrophosphate
Phytanic acid + Adenosine triphosphate + Coenzyme A => Phytanoyl-CoA + Adenosine diphosphate + Pyrophosphate
Adenosine triphosphate + Pristanic acid + Coenzyme A => Adenosine diphosphate + Pristanoyl-CoA + Pyrophosphate
Hexacosanoic acid + Adenosine triphosphate + Coenzyme A => Hexacosanoyl-CoA  + Adenosine diphosphate
Tetracosanoic acid + Adenosine triphosphate + Coenzyme A => Tetracosanoyl-CoA   + Adenosine diphosphate
Stearic acid + Coenzyme A + Adenosine triphosphate => Stearoyl-CoA + Pyrophosphate + Adenosine monophosphate

Reactions it takes part in
 => Hydroxymethylglutaryl-CoA synthase, mitochondrial + NADP-dependent malic enzyme + Cholesterol 7-alpha-monooxygenase + 7-alpha-hydroxycholest-4-en-3-one 12-alpha-hydroxylase + Sterol 26-hydroxylase, mitochondrial + Lipoprotein lipase + Long-chain-fatty-acid--CoA ligase 1 + Peroxisomal bifunctional enzyme + Cytochrome P450 4A11 + Non-specific lipid-transfer protein + Peroxisomal acyl-coenzyme A oxidase 2 + Carnitine O-palmitoyltransferase 2, mitochondrial + Long-chain specific acyl-CoA dehydrogenase, mitochondrial + Medium-chain specific acyl-CoA dehydrogenase, mitochondrial